EC 6.3.4.20: 7-cyano-7-deazaguanine synthase (BRENDA)
Reaction: 7-carboxy-7-carbaguanine + NH3 + ATP = 7-cyano-7-carbaguanine + ADP + phosphate + H2O
Class: Ligases > Forming carbon-nitrogen bonds > Other carbon-nitrogen ligases
Synonyms: 7-cyano-7-carbaguanine synthase, preQ0 synthase, queC
BRENDA pathways: tetrahydrofolate metabolism
MetaCyc pathways: preQ0 biosynthesis

Protein:
- Crenarchaeota, Bacillus subtilis [Phillips 2012, McCarty 2009]
- gene queC, renamed from ybaX; Escherichia coli [Gaur 2005]
- A0A0N9HMW6; Geobacillus kaustophilus, Geobacillus kaustophilus DSM-7263, Geobacillus kaustophilus NBRC 102445 [Winkler 2015]
- queC (O31675); Bacillus subtilis [Cicmil 2008]

Natural substrates and products:
- 7-carboxy-7-carbaguanine + NH3 + ATP -> 7-cyano-7-carbaguanine + ADP + phosphate + H2O; Bacillus subtilis [McCarty 2009]
- 7-carboxy-7-carbaguanine + NH3 + ATP -> 7-cyano-7-carbaguanine + AMP + diphosphate + H2O; Geobacillus kaustophilus, Geobacillus kaustophilus DSM-7263, Geobacillus kaustophilus NBRC 102445 [Winkler 2015]
- 7-carboxy-7-carbaguanine + NH3 + ATP -> 7-cyano-7-carbaguanine + AMP + diphosphate + H2O (the enzyme is involved in biosynthetic pathways towards deazapurine-containing compounds); Geobacillus kaustophilus, Geobacillus kaustophilus DSM-7263, Geobacillus kaustophilus NBRC 102445 [Winkler 2015]

Substrates and products:
- no substrates: indole-3-carboxylic acid, cinnamic acid, pyrrole-2-carboxylic acid, benzoic acid, pyridine-2-carboxylic acid, 3-phenylpropionic acid, 2-methyl-4-oxo-4,5,6,7-tetrahydro-1H-indole-3-carboxylic acid, pyrrole-3-carboxylic acid, rac-mandelic acid, pyrazinecarboxylic acid; Geobacillus kaustophilus, Geobacillus kaustophilus DSM-7263, Geobacillus kaustophilus NBRC 102445 [Winkler 2015]
- 7-carboxy-7-carbaguanine + NH3 + ATP -> 7-cyano-7-carbaguanine + ADP + phosphate + H2O (dependent conversion of a carboxylic acid to a nitrile); Bacillus subtilis [McCarty 2009]
- 7-carboxy-7-carbaguanine + NH3 + ATP -> 7-cyano-7-carbaguanine + AMP + diphosphate + H2O (strict substrate specificity for 7-carboxy-7-carbaguanine. No ADP or phosphate is detected as product); Geobacillus kaustophilus, Geobacillus kaustophilus DSM-7263, Geobacillus kaustophilus NBRC 102445 [Winkler 2015]

Cofactors:
- ATP; Bacillus subtilis [McCarty 2009]

Metals and ions:
- Mg2+ (required); Bacillus subtilis [Cicmil 2008]
- Mg2+ (the enzyme harbors Zn2+ and Mg2+ ions); Geobacillus kaustophilus [Winkler 2015]
- Zn2+ (Zn2+ ion seems to be of mainly structural importance); Geobacillus kaustophilus [Winkler 2015]
- Zn2+ (coordination of a zinc ion by the conserved C(x)8CxxCxxC motif in QueC, binding structure, overview); Bacillus subtilis [Cicmil 2008]
- Zn2+ (the enzyme harbors Zn2+ and Mg2+ ions, coordinated by a cysteine-rich binding motive); Geobacillus kaustophilus [Winkler 2015]

Function:
- evolution (the enzyme belongs to GAT-QueC, a two-domain family with an N-terminal glutamine amidotransferase class-II domain fused to a domain homologous to QueC, the enzyme that produces preQ0. Phylogenetic distribution of aTGT, ArcS, GAT-QueC, and QueF-like in the two archaeal phyla, overview. Most crenarchaeal genomes encode a fused GAT-QueC protein or a QueF-like protein); Crenarchaeota [Phillips 2012]
- malfunction (the expression of QueC from a plasmid-borne copy confers a Q+ phenotype to enzyme-deficient mutant strain Escherichia coli B105); Escherichia coli [Gaur 2005]
- metabolism (the enzyme is involved in biosynthetic pathways towards deazapurine-containing compounds); Geobacillus kaustophilus [Winkler 2015]
- metabolism (the metabolic pathway includes the conversion of the biosynthetic intermediate, 6-carboxy-5,6,7,8-tetrahydropterin, to intermediate, 7-carboxy-7-deazaguanine, CDG, by an unusual transformation catalyzed by QueE, a member of the radical SAM enzyme superfamily. The carboxylate moiety on CDG is converted subsequently to a nitrile to yield preQ0 by QueC in an ATP-dependent reaction, in which ammonia serves as the nitrogen source. CDG may be the central precursor to all deazapurines, biosynthesis of deazapurine containing compounds in nature incorporates H2NTP, CPH4 and CDG as common intermediates); Bacillus subtilis [McCarty 2009]
- metabolism (the products of four genes, queC, queD, queE, and queF, are involved in preQ1 biosynthesis with GTP as the starting material. preQ1 is transformed to Q in tRNA); Bacillus subtilis [Cicmil 2008]
- metabolism (the queC (ybaX) gene product functions in the initial step of queuosine biosynthetic pathway in Escherichia coli, queuosine incorporation in tRNAs, overview); Escherichia coli [Gaur 2005]
- physiological function (involvement of QueC at a step leading to production of preQ0, intermediate in the pathway that utilizes GTP as the starting molecule to produce queuosine, overview); Escherichia coli [Gaur 2005]
- physiological function (the enzyme QueC produces the G+ precursor, 7-cyano-7-deazaguanine, i.e. preQ0, which is inserted into tRNA by tRNA-guanine transglycosylase before conversion into G+ by archaeosine synthase, ArcS. Gat-QueC and QueF-like families can compensate for lack of ArcS, overview); Crenarchaeota [Phillips 2012]

Variants:
- in vitro preparation of the deazapurine nucleoside, preQ0, by the successive action of the four involved enzymes, i.e. Escherichia coli QueD, Bacillus subtilis QueE and QueC, and Streptomyces rimosus ToyM, cloning and expression in Escherichia coli strain BL21(DE3), overview; Bacillus subtilis [McCarty 2009]
- the expression of QueC from a plasmid-borne copy confers a Q+ phenotype to enzyme-deficient mutant strain Escherichia coli B105, mapping of the transposon insertion site, overview. Generation of a knockout of queC in Escherichia coli strain JE10651, a queA mutant; Escherichia coli [Gaur 2005]

Subunits:
- dimer or tetramer (the biologically relevant unit is likely to be a QueC homodimer, crystal structure. Monomer structure, overview. The Rossmann fold of the N-terminal part of QueC, in combination with the C-terminal zinc-binding motif, forms a cavity in QueC of substantial size, which is likely to be the location of substrate binding); Bacillus subtilis [Cicmil 2008]

pH optimum:
- 7.4 (assay at); Bacillus subtilis [McCarty 2009]
- 9.5; Geobacillus kaustophilus [Winkler 2015]

pH range:
- 8-10 (pH 8.0: about 70% of maximal activity, pH 10.0: about 70% of maximal activity); Geobacillus kaustophilus [Winkler 2015]

Temperature optimum:
- 60 °C; Geobacillus kaustophilus [Winkler 2015]

pI:
- 5.6; Escherichia coli [Gaur 2005]

Thermal stability:
- 75.5 °C (melting temperature without substrate); Geobacillus kaustophilus [Winkler 2015]
- 78.5 °C (melting temperature in presence of 7-carboxy-7-carbaguanine); Geobacillus kaustophilus [Winkler 2015]
- 81 °C (melting temperature in presence of ATP); Geobacillus kaustophilus [Winkler 2015]
- 82 °C (melting temperature in presence of ATP and 7-carboxy-7-carbaguanine); Geobacillus kaustophilus [Winkler 2015]
- 82 °C (melting temperature, in the presence of ATP and substrate); Geobacillus kaustophilus [Winkler 2015]

Crystal structure:
- molecular modeling of QueC-AMP complex. Residues Q39, T119, R97, and N98 are most likely involved in ATP binding. CDG binding likely involves residues Y129 or Y187 for pi-stacking of the CDG substrate, and D125 or D131 in binding the primary and secondary amines of the substrate pyrimidine; Geobacillus kaustophilus [Winkler 2015]
- purified QueC, vapor diffusion method, 10 mg/ml protein is mixed with crystallization solution containing 25% PEG 6000, 100 mM NaCl, 10 mM 1,6 hexanediol, and 100 mM MES, pH 5.5, 1 week, X-ray diffraction structure determination and analysis at 2.95 A resolution; Bacillus subtilis [Cicmil 2008]

Cloning:
- cloning of His-tagged QueC and expression in Escherichia coli strain BL21(DE3); Bacillus subtilis [McCarty 2009]
- expressed at high level in Escherichia coli, and the protein is expressed with an N-terminal His tag-target protein; Geobacillus kaustophilus [Winkler 2015]
- expression in Escherichia coli strain BL21(DE3); Bacillus subtilis [Cicmil 2008]

Purification:
- recombinant His-tagged QueC from Escherichia coli strain BL21(DE3) by nickel affinity chromatography and gel filtration; Bacillus subtilis [McCarty 2009]
- recombinant QueC from Escherichia coli strain BL21(DE3) by anion exchange chromatography, hydrophobic interaction chromatography, and another different step of anion exchange chromatography, followed by gel filtration; Bacillus subtilis [Cicmil 2008]

Names used:
- queC; Crenarchaeota, Bacillus subtilis, Escherichia coli, Geobacillus kaustophilus [Phillips 2012, McCarty 2009, Gaur 2005, Cicmil 2008, Winkler 2015]

References:
[Phillips 2012] Phillips, G.; Swairjo, M.A.; Gaston, K.W.; Bailly, M.; Limbach, P.A.; Iwata-Reuyl, D.; de Crecy-Lagard, V. Diversity of archaeosine synthesis in crenarchaeota (2012), ACS Chem. Biol., 7, 300-305.
[McCarty 2009] McCarty, R.M.; Somogyi, A.; Lin, G.; Jacobsen, N.E.; Bandarian, V. The deazapurine biosynthetic pathway revealed: in vitro enzymatic synthesis of PreQ(0) from guanosine 5-triphosphate in four steps (2009), Biochemistry, 48, 3847-3852.
[Gaur 2005] Gaur, R.; Varshney, U. Genetic analysis identifies a function for the queC (ybaX) gene product at an initial step in the queuosine biosynthetic pathway in Escherichia coli (2005), J. Bacteriol., 187, 6893-6901.
[Cicmil 2008] Cicmil, N.; Huang, R. Crystal structure of QueC from Bacillus subtilis: an enzyme involved in preQ1 biosynthesis (2008), Proteins, 72, 1084-1088.
[Winkler 2015] Winkler, M.; Dokulil, K.; Weber, H.; Pavkov-Keller, T.; Wilding, B. The nitrile-forming enzyme 7-cyano-7-deazaguanine synthase from Geobacillus kaustophilus A reverse nitrilase? (2015), ChemBioChem, 16, 2373-2378 .